Class: enzyme

Ligands:
1. P6949 (inhibitor, inhibition; pIC50 5.1; human; PMID 22705189)

Target: phosphatase and tensin homolog
Family: Lipid phosphate phosphatases
Genes: human PTEN; mouse Pten; rat Pten